4-aminophenol degradation (MetaCyc pathway)

6 reactions in ModelSEED biochemistry, ordered through shared intermediates.

1. H2O + H+ + p-Aminophenol => NH3 + Quinol
  benzene-1,4-diol synthase, rxn42899; EC 3.5.4.-; dG'0 -4.6 +/- 0.6 kcal/mol (eQuilibrator)
2. Quinol => Hydroxyquinol
  1,2,4-benzenetriol synthase, rxn42856
3. O2 + Hydroxyquinol => 2 H+ + Maleylacetate
  Benzene-1,2,4-triol:oxygen 1,2-oxidoreductase (decyclizing), rxn02745; EC 1.13.11.37
4. NADH + H+ + Maleylacetate => NAD + 3-Oxoadipate
  3-oxoadipate:NAD+ oxidoreductase, rxn02141; EC 1.3.1.32; dG'0 -15.5 +/- 0.4 kcal/mol (eQuilibrator)
5. 3-Oxoadipate + NAD-P-OR-NOP <=> H+ + Maleylacetate + NADH-P-OR-NOP
  maleylacetate reductase, rxn20159; EC 1.3.1.32
6. NADPH + H+ + Maleylacetate => NADP + 3-Oxoadipate
  3-oxoadipate:NADP+ oxidoreductase, rxn02142; EC 1.3.1.32; dG'0 -15.5 +/- 0.4 kcal/mol (eQuilibrator)

Classes: Aromatic Compound Degradation; Degradation/Utilization/Assimilation